Relations of Homo sapiens NIFK in Comparative Toxicogenomics Database, through Pathway Commons
This database curates links between chemicals and genes. Its gene-to-gene pairs are inferred by rule, often only because both genes are linked to the same chemical, so the cited papers may not show a direct effect.

NIFK has its expression controlled by FGF2 [PMID 37664457]; NOG [PMID 27188386].
NIFK has its state changed by AQP7 [PMID 11972053, 32406909]; AQP9 [PMID 11972053, 19341753, 32406909]; AS3MT [PMID 28537708, 32406909]; CTSL [PMID 23968587, 32406909]; GSTO1 [PMID 16930657, 32406909]; OGA; PNP [PMID 12928150, 19248796, 32406909]; SLCO1B1 [PMID 16479312, 32406909].
NIFK is affected by 17beta-estradiol [PMID 31614463]; 2-amino-14,16-dimethyloctadecan-3-ol [PMID 32044396]; 4,4'-sulfonyldiphenol [PMID 31945527]; 4-phenylbutyric acid [PMID 14583596]; Arsenic Trioxide [PMID 14703492]; FR900359 [PMID 37730182]; N(alpha)-methyl-L-tryptophan [PMID 31054353]; Resveratrol [PMID 23557933]; aflatoxin B1 [PMID 27153756]; all-trans-retinoic acid [PMID 16604517, 21934132]; arsenite(3-) [PMID 32406909]; atrazine [PMID 22378314]; bisphenol A [PMID 25047013, 30903817, 31629898, 33670352, 37567409]; caffeine [PMID 35688186]; cisplatin [PMID 19561079, 27392435]; clozapine [PMID 34122009]; coumarin [PMID 35688186]; cyclosporin A [PMID 19770486, 20106945, 25562108]; diazinon [PMID 22964155]; dicrotophos [PMID 28302478]; dorsomorphin [PMID 27188386]; doxorubicin [PMID 29803840]; enzyme inhibitor [PMID 23301498]; haloperidol [PMID 34122009]; hydrogen peroxide [PMID 20044591].
NIFK is affected by ivermectin [PMID 32959892]; perfluorononanoic acid [PMID 32588087]; phenol red [PMID 31629898]; quercetin [PMID 35688186]; ribonucleotide; silicon dioxide [PMID 25895662]; sodium arsenite [PMID 33939924]; sunitinib [PMID 31533062]; temozolomide [PMID 31758290]; trichostatin A [PMID 24935251, 26272509, 27188386]; urethane [PMID 28818685]; valproic acid [PMID 17292431, 23179753, 25979313, 29154799].
NIFK is in a complex with CAPRIN1; G3BP1.